Il11ra1: innate immunity interactions
Curated in InnateDB. Organism: Mus musculus.

- Il11ra1 interacts with Il11 (physical association). affinity chromatography technology, PMID 10026196; saturation binding, PMID 7957045